# oar-miR-29b

Organism: Ovis aries
Source: miRTarBase
Content: experimentally tested microRNA to target interactions; genes are those of the organism named

Repressed targets with strong evidence (2):
- IGF1 (insulin like growth factor 1): In situ hybridization, Luciferase reporter assay, Western blotting (site TTTTTAGTACAATGGTGCTA); PMID 33816472
- ITGB1 (integrin subunit beta 1): Immunofluorescence, Luciferase reporter assay, qRT-PCR, Western blotting (site UCUUUUUAAAGCCUGGUGCUU); PMID 34113669
